A human gene variant entry

[Variations]
  mutations; OmimVar: 600675

[Networks]
  Double-strand break repair (nt06506)

[Diseases]
  Breast cancer (H00031)
  Melanoma (H00038)

This variant is XRCC3 mutaton.
KEGG variant 7517v1, Homo sapiens
Type: Loss of function
Gene: XRCC3  DNA repair protein XRCC3

[References]
  Winsey SL et al. A variant within the DNA repair gene XRCC3 is associated with the development of melanoma skin cancer. Cancer Res 60:5612-6 (2000)
  Kuschel B et al. Variants in DNA double-strand break repair genes and breast cancer susceptibility. Hum Mol Genet 11:1399-407 (2002) doi:10.1093/hmg/11.12.1399
